Ribonucleotide Reduction in Methanococcus maripaludis
Subsystem of Richards2016 - Genome-scale metabolic reconstruction of Methanococcus maripaludis (iMR539) (BioModels BIOMD0000001099), a genome-scale metabolic model of Methanococcus maripaludis. It holds 4 reactions and 1 gene.

- trdrd + ATP => trdox + H2O + dATP in the cytosol. Ribonucleotide reductase: ATP (EC 1.17.4.2), encoded by MMP0227.
- trdrd + UTP => trdox + H2O + dUTP in the cytosol. Ribonucleotide reductase: UTP (EC 1.17.4.2), encoded by MMP0227.
- trdrd + GTP => trdox + H2O + dGTP in the cytosol. Ribonucleotide reductase: GTP (EC 1.17.4.2), encoded by MMP0227.
- trdrd + CTP => trdox + H2O + dCTP in the cytosol. Ribonucleotide reductase: CTP (EC 1.17.4.2), encoded by MMP0227.